CCNJ (Homo sapiens): relations recorded in Comparative Toxicogenomics Database
This database curates links between chemicals and genes. Its gene-to-gene pairs are inferred by rule, often only because both genes are linked to the same chemical, so the cited papers may not show a direct effect.

CCNJ has its expression controlled by INS [PMID 28628672].
CCNJ is affected by 17beta-estradiol [PMID 31614463]; 2,3,7,8-tetrachlorodibenzodioxine [PMID 20106945, 33387578]; 2-palmitoylglycerol [PMID 37199045]; 3-isobutyl-1-methyl-7H-xanthine [PMID 28628672]; 4,4'-sulfonyldiphenol [PMID 28628672]; CGP 52608 [PMID 28238834]; CH-223191 [PMID 28655636]; acetylsalicylic acid [PMID 11906190]; all-trans-retinoic acid [PMID 33167477]; benzo[a]pyrene [PMID 20106945, 27901495]; cyclosporin A [PMID 25562108]; dexamethasone [PMID 28628672]; entinostat [PMID 27188386]; formaldehyde [PMID 20655997]; hydrogen peroxide [PMID 20044591]; indometacin [PMID 28628672]; lead(0) [PMID 28903495]; leflunomide [PMID 28988120]; melphalan [PMID 22363485]; methyl methanesulfonate [PMID 23649840]; motexafin gadolinium [PMID 16357179]; sulindac [PMID 11906190]; tert-butyl hydroperoxide [PMID 15336504]; trichostatin A [PMID 28542535]; valproic acid [PMID 17963808, 23179753, 25979313, 27188386].
CCNJ is affected by zinc acetate [PMID 16357179].
CCNJ is in a complex with RORA.